Type: protein
Organism: Homo sapiens

Curated causal relations that act on it:
- PRKCD (Protein kinase C delta type) up-regulates the activity of [this protein] by phosphorylation.
  Evidence (PMID 28924458; Homo sapiens): The mechanism by which phosphorylation of [this protein] by PKCδ enhances cytoplasmic accumulation of [this protein] and its interaction with Lyn remains to be determined. This revealed, in agreement with the biochemical analysis, that PKCdelta significantly promotes cytoplasmic accumulation of [this protein].

Regulated entity: ANKRD54
Identifier: Q6NXT1
Protein name: Ankyrin repeat domain-containing protein 54